Kmt2c (MGI:MGI:2444959)
Organism: Mus musculus
Type: Gene Ontology causal activity model

Annotated activities:
- Kmt2c has histone H3K4 methyltransferase activity [PMID 17500065]
- Kmt2c acts causally upstream of or within multicellular organism growth [PMID 17021013]
- Kmt2c acts causally upstream of or within eyelid development in camera-type eye [PMID 17021013]
- Kmt2c acts causally upstream of or within positive regulation of fibroblast proliferation [PMID 17021013]
- Kmt2c acts causally upstream of or within single fertilization [PMID 17021013]
- Kmt2c acts causally upstream of or within regulation of gene expression [PMID 17021013]
- Kmt2c has protein binding; input Ncoa6 [PMID 17021013]
Other statements:
- Kmt2c (located in nucleus) [PMID 17500065]
- Kmt2c (part of histone methyltransferase complex) [PMID 17500065]